Curated chemical-gene interactions, Comparative Toxicogenomics Database
Organism: Channa striata

Effects on cell and tissue processes:
- [bisphenol S affects glutathione metabolic process] which results in increased abundance of the compound, in Liver (PMID 38348707)

Compound: Glutathione (MeSH D005978)
